Reaction: 2,3-Dehydroacyl-CoA + Acylglycerol <-> Coenzyme A + 1,2-Diacyl-sn-glycerol (SABIO-RK)